Representative miRNA-gene network interactions between the genes with an altered expression levels when comparing tumor to normal tissue and their respective miRNAs, generated using miRNet
Gene Expression Patterns Unveil New Insights in Papillary Thyroid Cancer. Mihai Saftencu, et al. Medicina (Kaunas). 2019 Aug;55(8):500. PMC6723230, F2

The representative miRNA-gene network interactions between the genes with an altered expression levels when comparing tumor to normal tissue and their respective miRNAs, generated using miRNet. (A) shows mRNA–miRNA network for down-regulated genes in PTC, involved in the Hedgehog signaling pathway (n = 15, p-value = 0.000212), Axon guidance (n = 18, p-value = 0.0359) and basal cell carcinoma (n = 10, p-value = 0.0373), while (B) shows mRNA–miRNA network for up-regulated genes in PTC, associated with the p53 signaling pathway (n = 16, p-value = 0.0000254), ECM-receptor interaction (n = 18, p-value = 0.0000254) and pathways in cancer (n = 29, p-value = 0.0935). The genes belonging to these aforementioned pathways are highlighted with blue dots, while the red dots represent the genes with altered expressions involved in other interconnected pathways. The blue squares represent the miRNAs that target the altered genes, where the size of the square is proportional to the number of signaling pathways involved (based on KEEG classification).

Automatic matches of the figure's words to Homo sapiens gene names (unchecked): SDC1, GLI3, PMAIP1, IGFBP3, GAS1, SDC3, CDKN1A, CCND2, DDB2, BCL2, CCND1, RRM2, IL6, BMP2, ITGA3, AR, SCD, BBC3, HHIP, IGF1, AGRN, CD44, PERP, SDC4, WNT4, WNT11, SFN, PTCH2
